1,2-di-(9Z)-octadecenoyl-3-hexadecanoyl-sn-glycerol (cpd40605) in ModelSEED biochemistry

formula C55H102O6, charge 0; SMILES CCCCCCCC/C=C\CCCCCCCC(=O)OC[C@H](COC(=O)CCCCCCCCCCCCCCC)OC(=O)CCCCCCC/C=C\CCCCCCCC; InChIKey JFISYPWOVQNHLS-HMOYFKASSA-N

Synonyms: (2S)-3-(hexadecanoyloxy)propane-1,2-diyl (9Z,9'Z)bis-octadec-9-enoate; TG (18:1(n-9)/18:1(n-9)/16:0); sn-1,2-dioleoyl-3-palmitoyl triglyceride

ChEBI 75583

Formed in:
- Palmitoyl-CoA + 1,2-diolein <=> CoA + 1,2-di-(9Z)-octadecenoyl-3-hexadecanoyl-sn-glycerol (rxn50766)
- 1,2-diolein + 1-(9Z-octadecenoyl)-2-hexadecanoyl-sn-glycero-3-phosphoethanolamine <=> 1-(9Z-octadecenoyl)-sn-glycero-3-phosphoethanolamine + 1,2-di-(9Z)-octadecenoyl-3-hexadecanoyl-sn-glycerol (rxn51880)
Consumed in:
- H2O + 1,2-di-(9Z)-octadecenoyl-3-hexadecanoyl-sn-glycerol => H+ + Oleate + 1-(9Z)-octadecenoyl-3-hexadecanoyl-sn-glycerol (rxn50809)
- H2O + 1,2-di-(9Z)-octadecenoyl-3-hexadecanoyl-sn-glycerol => H+ + Oleate + 2-(9Z-octadecenoyl)-3-hexadecanoyl-sn-glycerol (rxn50845)